An enzyme

## Reaction
  23S rRNA uridine2457 = 23S rRNA pseudouridine2457

## Substrates
  23S rRNA uridine2457

## Products
  23S rRNA pseudouridine2457

The enzyme described above: 23S rRNA pseudouridine2457 synthase
EC 5.4.99.20
Class: Isomerases > Intramolecular transferases > Transferring other groups
Systematic name: 23S rRNA-uridine2457 uracil mutase
Also called: RluE; YmfC

## Comment
  The enzyme modifies uridine2457 in a stem of 23S RNA in Escherichia coli.

## Orthologs
  23S rRNA pseudouridine2457 synthase (rluE, K06181): E. coli rluE

## History
  EC 5.4.99.20 created 2011

## References
  Del Campo M et al. Identification and site of action of the remaining four putative pseudouridine synthases in Escherichia coli. RNA 7:1603-15 (2001) PMID:11720289
  Pan H et al. The crystal structure of E. coli rRNA pseudouridine synthase RluE. J Mol Biol 367:1459-70 (2007) PMID:17320904
